CPD-19942 (cpd36426) in ModelSEED biochemistry

formula C7H9O5R, charge 0; SMILES *CC(=O)CC(=O)OCC(=O)CO

Synonyms: a 3-hydroxy-2-oxopropyl 3-oxoalkanoate

MetaCyc CPD-19942

Formed in:
- H2O + CPD-19941 <=> Phosphate + CPD-19942 (rxn45252)
Consumed in:
- CPD-19942 <=> H2O + CPD-19940 (rxn47558)